COL14A1 (collagen, type XIV, alpha 1)
Signalling relations curated in SPIKE. Organism: Homo sapiens.

- Interacts with: CD44 (IP) [PMID 16189514]; DCN (IP) [PMID 16189514]